EBF1 (Homo sapiens): relations recorded in Comparative Toxicogenomics Database
This database curates links between chemicals and genes. Its gene-to-gene pairs are inferred by rule, often only because both genes are linked to the same chemical, so the cited papers may not show a direct effect.

EBF1 has its expression controlled by EGF [PMID 34480604]; FGF2 [PMID 34480604]; FGF9 [PMID 34480604]; INS [PMID 28628672]; NOG [PMID 27188386]; PPARA [PMID 19710929].
EBF1 is affected by 2,3,7,8-tetrachlorodibenzodioxine [PMID 24058054, 29107001, 32109520]; 2-palmitoylglycerol [PMID 37199045]; 3-isobutyl-1-methyl-7H-xanthine [PMID 28628672]; Aflatoxin B2 alpha [PMID 30157460]; CHIR 99021 [PMID 34480604]; N(alpha)-methyl-L-tryptophan [PMID 31054353]; N-methyl-4-phenylpyridinium [PMID 24810058]; O-methyleugenol [PMID 32234424]; S-(1,2-dichlorovinyl)-L-cysteine [PMID 35811015]; Vincristine [PMID 23649840]; aflatoxin B1 [PMID 27153756, 30157460]; all-trans-retinoic acid [PMID 23724009]; arotinoid acid [PMID 34480604]; arsenite(3-) [PMID 23974009]; atrazine [PMID 22378314]; benzo[a]pyrene [PMID 27901495]; bis(2-ethylhexyl) phthalate [PMID 31163220]; bisphenol A [PMID 22576693, 25181051, 28505145, 28628672, 29275510, 30816183 and 2 more]; butanal [PMID 26079696]; cisplatin [PMID 27392435]; cortisol [PMID 34480604]; crocidolite asbestos [PMID 18687144]; deguelin [PMID 33512557]; dexamethasone [PMID 28628672]; dorsomorphin [PMID 27188386].
EBF1 is affected by doxorubicin [PMID 29803840]; exemestane [PMID 17254854]; fulvestrant [PMID 31601247]; indometacin [PMID 28628672]; lipopolysaccharide [PMID 35811015]; melphalan [PMID 22363485]; mercury dibromide [PMID 26272509]; methylmercury chloride [PMID 23179753]; nickel atom [PMID 25583101]; p-chloromercuribenzoic acid [PMID 26272509, 27188386]; panobinostat [PMID 26272509, 27188386]; perfluorooctane-1-sulfonic acid [PMID 32653021]; pirinixic acid [PMID 19710929]; rotenone [PMID 33512557, 36586010]; sodium arsenite [PMID 28589171, 29319823, 34032870]; thapsigargin [PMID 22378314]; trichostatin A [PMID 24935251, 26272509, 27188386]; tunicamycin [PMID 22378314]; valproic acid [PMID 19136453, 23179753, 24383497, 25716160, 25979313, 26272509 and 1 more]; vorinostat [PMID 26272509, 27188386].